Pathway figure: Simplified scheme showing the differential activation of class IA and class IB PI3K isoforms
Paper: p110δ PI3 kinase pathway: emerging roles in cancer. Niki Tzenaki, et al. Front Oncol. 2013;3:40. PMC3585436, F1
Text mining of the figure suggests these Homo sapiens genes: PIK3R4, PIK3R5, HRAS, PIK3R6, NMUR1, NRAS, KRAS, PIK3CA, PIK3CG, PIK3CD, PIK3R3, PIK3CB

Caption: Simplified scheme showing the differential activation of class IA and class IB PI3K isoforms. Class IA PI3Ks are heterodimers consisting of a 110 kDa catalytic subunit (p110α, p110β, and p110δ) in complex with a p85 regulatory subunit, of which five isoforms exist. Class IA PI3Ks are activated by growth factor and cytokine receptors or adaptor proteins (e.g., CD19/BCAP in B cells). Binding of the ligand to its receptor leads to receptor dimerization and auto-phosphorylation of tyrosines (Y) which are located in pYxxM motifs. The p85 regulatory subunits have Src-homology 2 (SH2) domains which bind to phosphorylated tyrosines in YxxM motifs recruiting thus the class IA PI3Ks to the plasma membrane where their lipid substrates are located. Class IB PI3K consists of the p110γ isoform which binds to p101 or p84 regulatory subunits. Class IB PI3K is activated by G protein-coupled receptors (GPCRs). Binding of the ligand (e.g., a chemokine) to its cognate GPCR induces the dissociation of heterotrimeric G-proteins and the Gβγ subunits interact with the class IB PI3K. Arrows with dashed lines represent activation of p110β and p110δ downstream of GPCRs and activation of p110γ downstream of tyrosine kinases by currently unknown mechanisms.
